# Pinene, camphor and geraniol degradation
KEGG reference pathway map00907
Class: Metabolism > Metabolism of terpenoids and polyketides

Reactions
Geraniol => Geranial. Reaction R03581: Geraniol + NADP+ <=> Geranial + NADPH + H+ [EC 1.1.1.183]. Catalysed by alcohol/geraniol dehydrogenase (NADP+) (ahr, K12957). Genes: E. coli ahr.
Geranial => Geranic acid. Reaction R08086: Geranial + NAD+ + H2O <=> Geranic acid + NADH + H+ [EC 1.2.1.86]. Catalysed by geranial dehydrogenase (geoB, K17832).
Links Geranic acid and trans-Geranyl-CoA. Reaction R08097: Geranic acid + CoA <=> trans-Geranyl-CoA + H2O [EC 2.8.3.-].
Reaction R08098: trans-Geranyl-CoA <=> Geranoyl-CoA [EC 5.2.1.-].
Geranoyl-CoA => 3-(4-Methylpent-3-en-1-yl)pent-2-enedioyl-CoA. Reaction R03494: ATP + Geranoyl-CoA + HCO3- <=> ADP + Orthophosphate + 3-(4-Methylpent-3-en-1-yl)pent-2-enedioyl-CoA [EC 6.4.1.5]. Catalysed by geranyl-CoA carboxylase alpha subunit (atuF, K13777); geranyl-CoA carboxylase beta subunit (atuC, K13778).
3-(4-Methylpent-3-en-1-yl)pent-2-enedioyl-CoA => 3-Hydroxy-3-(4-methylpent-3-en-1-yl)glutaryl-CoA. Reaction R03493: 3-Hydroxy-3-(4-methylpent-3-en-1-yl)glutaryl-CoA <=> 3-(4-Methylpent-3-en-1-yl)pent-2-enedioyl-CoA + H2O [EC 4.2.1.57]. Catalysed by isohexenylglutaconyl-CoA hydratase (atuE, K13779).
3-Hydroxy-3-(4-methylpent-3-en-1-yl)glutaryl-CoA => 7-Methyl-3-oxo-6-octenoyl-CoA. Reaction R08090: 3-Hydroxy-3-(4-methylpent-3-en-1-yl)glutaryl-CoA <=> 7-Methyl-3-oxo-6-octenoyl-CoA + Acetate [EC 4.1.3.26, 4.1.3.4]. Catalysed by hydroxymethylglutaryl-CoA lyase (HMGCL, hmgL, K01640). Genes: human HMGCL, HMGCLL1; Arabidopsis AT2G26800.
7-Methyl-3-oxo-6-octenoyl-CoA => 5-Methylhex-4-enoyl-CoA. Reaction R08091: 7-Methyl-3-oxo-6-octenoyl-CoA + CoA <=> 5-Methylhex-4-enoyl-CoA + Acetyl-CoA [EC 2.3.1.16]. Catalysed by acetyl-CoA acyltransferase (fadA, fadI, K00632). Genes: E. coli fadI, fadA.
Links 5-Methylhex-4-enoyl-CoA and (2E)-5-Methylhexa-2,4-dienoyl-CoA. Reaction R08092: 5-Methylhex-4-enoyl-CoA + FAD <=> (2E)-5-Methylhexa-2,4-dienoyl-CoA + FADH2 [EC 1.3.99.-].
(2E)-5-Methylhexa-2,4-dienoyl-CoA => 3-Hydroxy-5-methylhex-4-enoyl-CoA. Reaction R08093: (2E)-5-Methylhexa-2,4-dienoyl-CoA + H2O <=> 3-Hydroxy-5-methylhex-4-enoyl-CoA [EC 4.2.1.17]. Catalysed by enoyl-CoA hydratase (paaF, echA, K01692); 3-hydroxyacyl-CoA dehydrogenase / enoyl-CoA hydratase / 3-hydroxybutyryl-CoA epimerase (fadJ, K01782); 3-hydroxyacyl-CoA dehydrogenase / enoyl-CoA hydratase / 3-hydroxybutyryl-CoA epimerase / enoyl-CoA isomerase (fadB, K01825). Genes: Arabidopsis ECHIA; E. coli paaF, fadJ, fadB.
3-Hydroxy-5-methylhex-4-enoyl-CoA => 5-Methyl-3-oxo-4-hexenoyl-CoA. Reaction R08094: 3-Hydroxy-5-methylhex-4-enoyl-CoA + NAD+ <=> 5-Methyl-3-oxo-4-hexenoyl-CoA + NADH + H+ [EC 1.1.1.35]. Catalysed by 3-hydroxyacyl-CoA dehydrogenase (HADH, K00022); 3-hydroxyacyl-CoA dehydrogenase / enoyl-CoA hydratase / 3-hydroxybutyryl-CoA epimerase (fadJ, K01782); 3-hydroxyacyl-CoA dehydrogenase / enoyl-CoA hydratase / 3-hydroxybutyryl-CoA epimerase / enoyl-CoA isomerase (fadB, K01825). Genes: human HADH; E. coli fadJ, fadB.
5-Methyl-3-oxo-4-hexenoyl-CoA => 3-Methylcrotonyl-CoA. Reaction R08095: 5-Methyl-3-oxo-4-hexenoyl-CoA + CoA <=> 3-Methylcrotonyl-CoA + Acetyl-CoA [EC 2.3.1.16]. Catalysed by acetyl-CoA acyltransferase (fadA, fadI, K00632). Genes: E. coli fadI, fadA.
(+)-Camphor => (+)-exo-5-Hydroxycamphor. Reaction R03818: Reduced putidaredoxin + (+)-Camphor + Oxygen <=> (+)-exo-5-Hydroxycamphor + Oxidized putidaredoxin + H2O [EC 1.14.15.1]. Catalysed by camphor 5-monooxygenase (camC, CYP101A1, K21569); putidaredoxin---NAD+ reductase (camA, K21570); putidaredoxin (camB, K26398).
(+)-exo-5-Hydroxycamphor => (+)-Bornane-2,5-dione. Reaction R10021: (+)-exo-5-Hydroxycamphor + NAD+ <=> (+)-Bornane-2,5-dione + NADH + H+ [EC 1.1.1.327]. Catalysed by 5-exo-hydroxycamphor dehydrogenase (camD, K19649).
(+)-Bornane-2,5-dione => 5-Oxo-1,2-campholide. Reaction R04102: (+)-Bornane-2,5-dione + Reduced FMN + Oxygen <=> 5-Oxo-1,2-campholide + FMN + H2O [EC 1.14.14.108]. Catalysed by 2,5-diketocamphane 1,2-monooxygenase (camP, K21731).
Reaction R10022: 5-Oxo-1,2-campholide <=> [(1R)-2,2,3-Trimethyl-5-oxocyclopent-3-enyl]acetate. Non-enzymatic.
[(1R)-2,2,3-Trimethyl-5-oxocyclopent-3-enyl]acetate => [(1R)-2,2,3-Trimethyl-5-oxocyclopent-3-enyl]acetyl-CoA. Reaction R10003: [(1R)-2,2,3-Trimethyl-5-oxocyclopent-3-enyl]acetate + ATP + CoA <=> AMP + Diphosphate + [(1R)-2,2,3-Trimethyl-5-oxocyclopent-3-enyl]acetyl-CoA [EC 6.2.1.38]. Enzyme: (2,2,3-trimethyl-5-oxocyclopent-3-enyl)acetyl-CoA synthase.
[(1R)-2,2,3-Trimethyl-5-oxocyclopent-3-enyl]acetyl-CoA => [(2R)-3,3,4-Trimethyl-6-oxo-3,6-dihydro-1H-pyran-2-yl]acetyl-CoA. Reaction R10044: [(1R)-2,2,3-Trimethyl-5-oxocyclopent-3-enyl]acetyl-CoA + Oxygen + NADPH + H+ <=> [(2R)-3,3,4-Trimethyl-6-oxo-3,6-dihydro-1H-pyran-2-yl]acetyl-CoA + NADP+ + H2O [EC 1.14.13.160]. Catalysed by (2,2,3-trimethyl-5-oxocyclopent-3-enyl)acetyl-CoA 1,5-monooxygenase (otemo, K21730).
Links alpha-Pinene and Myrtenol. Reaction R06401: alpha-Pinene + Reduced acceptor + Oxygen <=> Myrtenol + H2O + Acceptor [EC 1.14.-.-].
Links Myrtenol and Myrtenal. Reaction R06402: Myrtenol + Oxygen + Acceptor <=> Myrtenal + 2 H2O + Reduced acceptor [EC 1.1.-.-].
Links Myrtenal and Myrtenic acid. Reaction R06403: Myrtenal + H2O + Acceptor <=> Myrtenic acid + Reduced acceptor [EC 1.2.-.-].
Links alpha-Pinene and Pinocarveol. Reaction R06404: alpha-Pinene + Oxygen + 2 H+ + 2 e- <=> Pinocarveol + H2O [EC 1.14.-.-].
Links Pinocarveol and Pinocarvone. Reaction R06405: Pinocarveol <=> Pinocarvone + H+ [EC 1.1.-.-].
Links alpha-Pinene and alpha-Pinene-oxide. Reaction R06406: alpha-Pinene + NADH + H+ + Oxygen <=> alpha-Pinene-oxide + NAD+ + H2O [EC 1.14.13.-].
Reaction R04040: alpha-Pinene-oxide <=> (Z)-2-Methyl-5-isopropylhexa-2,5-dienal [EC 5.5.1.10]. Catalysed by alpha-pinene-oxide decyclase (K26397).
Links (Z)-2-Methyl-5-isopropylhexa-2,5-dienal and cis-2-Methyl-5-isopropylhexa-2,5-dienoic acid. Reaction R06407: (Z)-2-Methyl-5-isopropylhexa-2,5-dienal + NAD+ + H2O <=> cis-2-Methyl-5-isopropylhexa-2,5-dienoic acid + NADH + H+ [EC 1.2.1.-].
Links cis-2-Methyl-5-isopropylhexa-2,5-dienoic acid and cis-2-Methyl-5-isopropylhexa-2,5-dienoyl-CoA. Reaction R06409: cis-2-Methyl-5-isopropylhexa-2,5-dienoic acid + ATP + CoA <=> cis-2-Methyl-5-isopropylhexa-2,5-dienoyl-CoA + AMP + Diphosphate [EC 6.2.1.-].
cis-2-Methyl-5-isopropylhexa-2,5-dienoyl-CoA => 3-Hydroxy-2,6-dimethyl-5-methylene-heptanoyl-CoA. Reaction R06411: cis-2-Methyl-5-isopropylhexa-2,5-dienoyl-CoA + H2O <=> 3-Hydroxy-2,6-dimethyl-5-methylene-heptanoyl-CoA [EC 4.2.1.17]. Catalysed by enoyl-CoA hydratase (paaF, echA, K01692); 3-hydroxyacyl-CoA dehydrogenase / enoyl-CoA hydratase / 3-hydroxybutyryl-CoA epimerase (fadJ, K01782); 3-hydroxyacyl-CoA dehydrogenase / enoyl-CoA hydratase / 3-hydroxybutyryl-CoA epimerase / enoyl-CoA isomerase (fadB, K01825). Genes: Arabidopsis ECHIA; E. coli paaF, fadJ, fadB.
Links 3-Hydroxy-2,6-dimethyl-5-methylene-heptanoyl-CoA and 2,6-Dimethyl-5-methylene-3-oxo-heptanoyl-CoA. Reaction R06413: 3-Hydroxy-2,6-dimethyl-5-methylene-heptanoyl-CoA + NAD+ <=> 2,6-Dimethyl-5-methylene-3-oxo-heptanoyl-CoA + NADH + H+ [EC 1.1.-.-].
Links 2,6-Dimethyl-5-methylene-3-oxo-heptanoyl-CoA and 3-Isopropylbut-3-enoyl-CoA. Reaction R06414: 2,6-Dimethyl-5-methylene-3-oxo-heptanoyl-CoA + CoA <=> 3-Isopropylbut-3-enoyl-CoA + Propanoyl-CoA [EC 2.3.1.-].
Links 3-Isopropylbut-3-enoyl-CoA and 3-Isopropyl-3-butenoic acid. Reaction R06415: 3-Isopropylbut-3-enoyl-CoA + H2O <=> 3-Isopropyl-3-butenoic acid + CoA [EC 3.1.2.-].
Links trans-2-Methyl-5-isopropylhexa-2,5-dienal and trans-2-Methyl-5-isopropylhexa-2,5-dienoic acid. Reaction R06408: trans-2-Methyl-5-isopropylhexa-2,5-dienal + NAD+ + H2O <=> trans-2-Methyl-5-isopropylhexa-2,5-dienoic acid + NADH + H+ [EC 1.2.1.-].
Links trans-2-Methyl-5-isopropylhexa-2,5-dienoic acid and trans-2-Methyl-5-isopropylhexa-2,5-dienoyl-CoA. Reaction R06410: trans-2-Methyl-5-isopropylhexa-2,5-dienoic acid + ATP + CoA <=> trans-2-Methyl-5-isopropylhexa-2,5-dienoyl-CoA + AMP + Diphosphate [EC 6.2.1.-].
trans-2-Methyl-5-isopropylhexa-2,5-dienoyl-CoA => 3-Hydroxy-2,6-dimethyl-5-methylene-heptanoyl-CoA. Reaction R06412: trans-2-Methyl-5-isopropylhexa-2,5-dienoyl-CoA + H2O <=> 3-Hydroxy-2,6-dimethyl-5-methylene-heptanoyl-CoA [EC 4.2.1.17]. Catalysed by enoyl-CoA hydratase (paaF, echA, K01692); 3-hydroxyacyl-CoA dehydrogenase / enoyl-CoA hydratase / 3-hydroxybutyryl-CoA epimerase (fadJ, K01782); 3-hydroxyacyl-CoA dehydrogenase / enoyl-CoA hydratase / 3-hydroxybutyryl-CoA epimerase / enoyl-CoA isomerase (fadB, K01825). Genes: Arabidopsis ECHIA; E. coli paaF, fadJ, fadB.
Nerol => cis-Citral. Reaction R08083: Nerol + NADP+ <=> cis-Citral + NADPH + H+ [EC 1.1.1.183]. Catalysed by alcohol/geraniol dehydrogenase (NADP+) (ahr, K12957). Genes: E. coli ahr.
Reaction R08099: cis-Citral <=> Geranial.
Links beta-Citronellol and (R)-(+)-Citronellal. Reaction R08084: beta-Citronellol + NADP+ <=> (R)-(+)-Citronellal + NADPH + H+ [EC 1.1.1.183]. Enzyme: geraniol dehydrogenase (NADP+).
Links (R)-(+)-Citronellal and Citronellate. Reaction R08087: (R)-(+)-Citronellal + NAD+ + H2O <=> Citronellate + NADH + H+ [EC 1.2.1.-]. Catalysed by citronellol/citronellal dehydrogenase (atuB, K13774); citronellol/citronellal dehydrogenase (atuG, K13775).
Citronellate => Citronellyl-CoA. Reaction R08088: Citronellate + CoA + ATP <=> Citronellyl-CoA + AMP + Diphosphate [EC 6.2.1.-]. Catalysed by citronellyl-CoA synthetase (atuH, K13776).
Citronellyl-CoA => Geranoyl-CoA. Reaction R08089: Citronellyl-CoA + Acceptor <=> Geranoyl-CoA + Reduced acceptor [EC 1.3.99.-]. Catalysed by citronellyl-CoA dehydrogenase (atuD, K11731).
Links (-)-Citronellol and (S)-(-)-Citronellal. Reaction R08085: (-)-Citronellol + NADP+ <=> (S)-(-)-Citronellal + NADPH + H+ [EC 1.1.1.183]. Enzyme: geraniol dehydrogenase (NADP+).
Links (S)-(-)-Citronellal and Citronellate. Reaction R08096: (S)-(-)-Citronellal + NAD+ + H2O <=> Citronellate + NADH + H+ [EC 1.2.1.-]. Catalysed by citronellol/citronellal dehydrogenase (atuB, K13774); citronellol/citronellal dehydrogenase (atuG, K13775).
(+)-Camphor => (+)-6-exo-Hydroxycamphor. Reaction R10045: (+)-Camphor + NADPH + H+ + Oxygen <=> (+)-6-exo-Hydroxycamphor + NADP+ + H2O [EC 1.14.13.161]. Enzyme: (+)-camphor 6-exo-hydroxylase.
Reaction R13095: (+)-6-exo-Hydroxycamphor <=> Bornane-2,6-dione.
Bornane-2,6-dione => [(1S)-4-Hydroxy-2,2,3-trimethylcyclopent-3-enyl]acetate. Reaction R10051: Bornane-2,6-dione + H2O <=> [(1S)-4-Hydroxy-2,2,3-trimethylcyclopent-3-enyl]acetate [EC 3.7.1.18]. Catalysed by 6-oxocamphor hydrolase (camK, K20765).
(+)-Camphor => (+)-6-endo-Hydroxycamphor. Reaction R10047: (+)-Camphor + Reduced putidaredoxin + Oxygen <=> (+)-6-endo-Hydroxycamphor + Oxidized putidaredoxin + H2O [EC 1.14.15.10]. Enzyme: (+)-camphor 6-endo-hydroxylase.
Reaction R13094: (+)-6-endo-Hydroxycamphor <=> Bornane-2,6-dione.
Links beta-Citronellol and (R)-(+)-Citronellal. Reaction R10125: beta-Citronellol + NAD+ <=> (R)-(+)-Citronellal + NADH + H+ [EC 1.1.1.-]. Catalysed by citronellol/citronellal dehydrogenase (atuB, K13774); citronellol/citronellal dehydrogenase (atuG, K13775).
Links (-)-Citronellol and (S)-(-)-Citronellal. Reaction R10126: (-)-Citronellol + NAD+ <=> (S)-(-)-Citronellal + NADH + H+ [EC 1.1.1.-]. Catalysed by citronellol/citronellal dehydrogenase (atuB, K13774); citronellol/citronellal dehydrogenase (atuG, K13775).
Geraniol => Geranial. Reaction R10308: Geraniol + NAD+ <=> Geranial + NADH + H+ [EC 1.1.1.347]. Catalysed by geraniol dehydrogenase (NAD+) (geoA, K19653).
(-)-Camphor => (-)-3-exo-Hydroxycamphor. Reaction R13092: (-)-Camphor + Reduced putidaredoxin + Oxygen <=> (-)-3-exo-Hydroxycamphor + Oxidized putidaredoxin + H2O [EC 1.14.15.1]. Catalysed by camphor 5-monooxygenase (camC, CYP101A1, K21569); putidaredoxin---NAD+ reductase (camA, K21570); putidaredoxin (camB, K26398).
(-)-3-exo-Hydroxycamphor => (-)-Bornane-2,5-dione. Reaction R13093: (-)-3-exo-Hydroxycamphor + NAD+ <=> (-)-Bornane-2,5-dione + NADH + H+ [EC 1.1.1.327]. Catalysed by 5-exo-hydroxycamphor dehydrogenase (camD, K19649).
(-)-Bornane-2,5-dione => (-)-5-Oxo-1,2-campholide. Reaction R12149: (-)-Bornane-2,5-dione + Reduced FMN + Oxygen <=> (-)-5-Oxo-1,2-campholide + FMN + H2O [EC 1.14.14.155]. Catalysed by 3,6-diketocamphane 1,6-monooxygenase (camE36, K23020).
Reaction R13091: (-)-5-Oxo-1,2-campholide <=> [(1R)-2,2,3-Trimethyl-5-oxocyclopent-3-enyl]acetate. Non-enzymatic.

Other orthologs on the map
FMN reductase (NADH) (fred, K29157) [EC 1.5.1.42]

Other compounds on the map
Acetyl-CoA (C00024)
2-Methylpropanoyl-CoA (C00630)

Related pathways
Valine, leucine and isoleucine degradation (map00280)
Monoterpenoid biosynthesis (map00902)
Limonene degradation (map00903)

Cross-references
GO: 0033074 0019383 1903447

References
Wolken WA and van der Werf MJ. Geraniol biotransformation-pathway in spores of Penicillium digitatum. Appl Microbiol Biotechnol 57:731-7 (2001) doi:10.1007/s002530100821
Hoschle B et al. Methylcrotonyl-CoA and geranyl-CoA carboxylases are involved in leucine/isovalerate utilization (Liu) and acyclic terpene utilization (Atu), and are encoded by liuB/liuD and atuC/atuF, in Pseudomonas aeruginosa. Microbiology 151:3649-56 (2005) doi:10.1099/mic.0.28260-0
Forster-Fromme K et al. Identification of genes and proteins necessary for catabolism of acyclic terpenes and leucine/isovalerate in Pseudomonas aeruginosa. Appl Environ Microbiol 72:4819-28 (2006) doi:10.1128/AEM.00853-06
Hoschle B and Jendrossek D. Utilization of geraniol is dependent on molybdenum in Pseudomonas aeruginosa: evidence for different metabolic routes for oxidation of geraniol and citronellol. Microbiology 151:2277-83 (2005) doi:10.1099/mic.0.27957-0
Cantwell SG et al. Biodegradation of acyclic isoprenoids by Pseudomonas species. J Bacteriol 135:324-33 (1978) PMID:681275
Chavez-Aviles M et al. The bifunctional role of LiuE from Pseudomonas aeruginosa, displays additionally HIHG-CoA lyase enzymatic activity. Mol Biol Rep 37:1787-91 (2010) doi:10.1007/s11033-009-9611-6
Griffiths ET et al. Bacterial metabolism of alpha-pinene: pathway from alpha-pinene oxide to acyclic metabolites in Nocardia sp. strain P18.3. J Bacteriol 169:4972-9 (1987) PMID:3667521
Roberts GA et al. Nucleotide sequence of a portion of the camphor-degrading gene cluster from Rhodococcus sp. NCIMB 9784. DNA Seq 15:96-103 (2004) doi:10.1080/10425170310001656765
PubMed ids linked to this entry: 11778886, 15346763, 16000717, 16272386, 16820476, 19597963, 3667521, 681275
